a ganglioside SB1a (d18:1(4E)) + H2O = a ganglioside SM1a (d18:1(4E)) + sulfate + H(+)
Rhea reaction RHEA:87199

Participants:
- a ganglioside SB1a (d18:1(4E)) [3-O-sulfo-β-D-galactosyl-(1→3)-N-acetyl-β-D-galactosaminyl-(1→4)-(3-O-sulfo)-β-D-galactosyl-(1→4)-β-D-glucosyl-(1↔1')-ceramide(d18:1(4E))(2−)]: CHEBI:142172; formula C45H77N2O29S2R, charge -2; SMILES *C(=O)N[C@@H](CO[C@@H]1O[C@H](CO)[C@@H](O[C@@H]2O[C@H](CO)[C@H](O[C@@H]3O[C@H](CO)[C@H](O)[C@H](O[C@@H]4O[C@H](CO)[C@H](O)[C@H](OS(=O)(=O)[O-])[C@H]4O)[C@H]3NC(C)=O)[C@H](OS(=O)(=O)[O-])[C@H]2O)[C@H](O)[C@H]1O)[C@H](O)/C=C/CCCCCCCCCCCCC
- H2O [water]: CHEBI:15377; formula H2O, charge 0; SMILES O
- a ganglioside SM1a (d18:1(4E)) [β-D-galactosyl-(1→3)-N-acetyl-β-D-galactosaminyl-(1→4)-(SO3)-3-β-D-galactosyl-(1→4)-β-D-glucosyl-(1↔1')-ceramide(d18:1(4E))(1−)]: CHEBI:142154; formula C45H78N2O26SR, charge -1; SMILES *C(=O)N[C@@H](CO[C@@H]1O[C@H](CO)[C@@H](O[C@@H]2O[C@H](CO)[C@H](O[C@@H]3O[C@H](CO)[C@H](O)[C@H](O[C@@H]4O[C@H](CO)[C@H](O)[C@H](O)[C@H]4O)[C@H]3NC(C)=O)[C@H](OS(=O)(=O)[O-])[C@H]2O)[C@H](O)[C@H]1O)[C@H](O)/C=C/CCCCCCCCCCCCC
- sulfate: CHEBI:16189; formula O4S, charge -2; SMILES O=S(=O)([O-])[O-]
- H(+) [hydron]: CHEBI:15378; formula H, charge 1; SMILES [H+]
Reaction SMILES (left to right): *C(=O)N[C@@H](CO[C@@H]1O[C@H](CO)[C@@H](O[C@@H]2O[C@H](CO)[C@H](O[C@@H]3O[C@H](CO)[C@H](O)[C@H](O[C@@H]4O[C@H](CO)[C@H](O)[C@H](OS(=O)(=O)[O-])[C@H]4O)[C@H]3NC(C)=O)[C@H](OS(=O)(=O)[O-])[C@H]2O)[C@H](O)[C@H]1O)[C@H](O)/C=C/CCCCCCCCCCCCC.[H]O[H]>>*C(=O)N[C@@H](CO[C@@H]1O[C@H](CO)[C@@H](O[C@@H]2O[C@H](CO)[C@H](O[C@@H]3O[C@H](CO)[C@H](O)[C@H](O[C@@H]4O[C@H](CO)[C@H](O)[C@H](O)[C@H]4O)[C@H]3NC(C)=O)[C@H](OS(=O)(=O)[O-])[C@H]2O)[C@H](O)[C@H]1O)[C@H](O)/C=C/CCCCCCCCCCCCC.O=S(=O)([O-])[O-].[H+]
Status: preliminary, chemically balanced.

Enzymes curated in Swiss-Prot (3 proteins, 3 organisms):
- Bos taurus (Bovine): ARSA, Arylsulfatase A (Q08DD1; physiological direction left-to-right; by similarity)
- Homo sapiens (Human): ARSA, Arylsulfatase A (P15289; physiological direction left-to-right; by similarity)
- Mus musculus (Mouse): Arsa, Arylsulfatase A (P50428; physiological direction left-to-right; curator inference; PMID:11919180)

Literature: PMID:11919180
